# TMEM30B
Type: protein
Organism: Homo sapiens
Identifier: Q3MIR4
Protein name: Cell cycle control protein 50B

Targets:
TMEM30B is a component of ATP8A1-CDC50B P4-ATPase complex (complex). PMID 30509129
TMEM30B is a component of ATP8B2-CDC50B P4-ATPase complex (complex). PMID 30509129
TMEM30B is a component of ATP8B4-CDC50B P4-ATPase complex (complex). PMID 30509129